# IdeR regulon

Organism: Bacteroides pectinophilus ATCC 43243
Source: RegPrecise 3
Regulator type: Transcription factor
Regulation mode: repressor
Size: 8 genes in 3 operons
Method: comparative genomics reconstruction; positions are relative to the first gene's start codon

Regulated operons:
Operon BACPEC_02635-feoA-feoB-BACPEC_02638-fur
  Site: GTAATTAGAATAAACTAACAAT at -72 (score 5.9)
  BACPEC_02635: hypothetical protein
  feoA (BACPEC_02636): Ferrous iron transport protein A
  feoB (BACPEC_02637): Ferrous iron transport protein B
  BACPEC_02638: hypothetical protein
  fur (BACPEC_02639): Transcriptional regulator for iron transport and metabolism, Fur family
Operon BACPEC_02120-COG0716
  Site: AAGGTTAGTTATAACTAACTAA at -44 (score 4.8)
  BACPEC_02120: hypothetical protein
  COG0716 (BACPEC_02121): Flavodoxins
Operon ideR
  Site: ATGATTAAATTATGCTAAACAA at -135 (score 4.5)
  ideR (BACPEC_02631): Predicted iron-dependent repressor, DtxR family

Biological process: Iron homeostasis
Effector: Iron ion, (Fe2+)
Regulator family: DtxR
Regulator locus tag: BACPEC_02631
Regulog: IdeR - Clostridia-3
